EC 1.15.1.2: superoxide reductase

Other names: desulfoferrodoxin; neelaredoxin
Class: Oxidoreductases (EC 1.-.-.-) > Acting on superoxide as acceptor (EC 1.15.-.-) > Acting on superoxide as acceptor (EC 1.15.1.-)
Reaction catalysed:
- reduced [rubredoxin] + superoxide + 2 H(+) = oxidized [rubredoxin] + H2O2
Rhea reactions: reduced [rubredoxin] + superoxide + 2 H(+) = oxidized [rubredoxin] + H2O2 (RHEA:21324)
Comments:
- Formerly EC 1.18.96.1.
Cofactors recorded on its proteins: Cu(2+) (7), Fe cation (7), Fe(3+) (6)

Swiss-Prot proteins (14 in 14 organisms):
- Archaeoglobus fulgidus (strain ATCC 49558 / DSM 4304 / JCM 9628 / NBRC 100126 / VC-16): AF_0344 (O29903)
- Clostridium acetobutylicum (strain ATCC 824 / DSM 792 / JCM 1419 / IAM 19013 / LMG 5710 / NBRC 13948 / NRRL B-527 / VKM B-1787 / 2291 / W): dfx (Q97GB9)
- Desulfarculus baarsii (strain ATCC 33931 / DSM 2075 / LMG 7858 / VKM B-1802 / 2st14): dfx (Q46495)
- Desulfovibrio desulfuricans (strain ATCC 27774 / DSM 6949 / MB): dfx (P22076)
- Methanocaldococcus jannaschii (strain ATCC 43067 / DSM 2661 / JAL-1 / JCM 10045 / NBRC 100440) (Methanococcus jannaschii): MJ0741 (Q58151)
- Nitratidesulfovibrio vulgaris (strain ATCC 29579 / DSM 644 / CCUG 34227 / NCIMB 8303 / VKM B-1760 / Hildenborough) (Desulfovibrio vulgaris): dfx (P20418)
- Nitratidesulfovibrio vulgaris (strain DSM 19637 / Miyazaki F) (Desulfovibrio vulgaris): dfx (P48345)
- Oleidesulfovibrio alaskensis (strain ATCC BAA-1058 / DSM 17464 / G20) (Desulfovibrio alaskensis): dfx (Q30WF9)
- Pyrococcus abyssi (strain GE5 / Orsay): sorA (Q9V098)
- Pyrococcus furiosus (strain ATCC 43587 / DSM 3638 / JCM 8422 / Vc1): sorA (P82385)
- Pyrococcus horikoshii (strain ATCC 700860 / DSM 12428 / JCM 9974 / NBRC 100139 / OT-3): sorA (O58810)
- Syntrophotalea carbinolica (strain DSM 2380 / NBRC 103641 / GraBd1) (Pelobacter carbinolicus): dfx (Q3A221)
- Thermococcus kodakarensis (strain ATCC BAA-918 / JCM 12380 / KOD1) (Pyrococcus kodakaraensis (strain KOD1)): sorA (Q5JF09)
- Thermotoga maritima (strain ATCC 43589 / DSM 3109 / JCM 10099 / NBRC 100826 / MSB8): TM_0658 (Q9WZC6)
